13-Hydroxydocosanoate (cpd01951) in ModelSEED biochemistry

formula C22H43O3, charge -1, mass 355.0; SMILES CCCCCCCCCC(O)CCCCCCCCCCCC(=O)[O-]; InChIKey BYCZEMFWXYCUSJ-UHFFFAOYSA-M

Synonyms: 13-Hydroxydocosanoic acid

KEGG C03049; MetaCyc CPD-802; ChEBI 11320

Consumed in:
- UDP-glucose + 13-Hydroxydocosanoate <=> UDP + H+ + 13-beta-D-Glucosyloxydocosanoate (rxn02880, EC 2.4.1.158)
- 13-Hydroxydocosanoate + UDP-GLUCOSE <=> UDP + H+ + 13-beta-D-Glucosyloxydocosanoate (rxn19914, EC 2.4.1.158)